Rewiring carotenoid biosynthesis in plants using a viral vector
Rewiring carotenoid biosynthesis in plants using a viral vector. Eszter Majer, et al. Sci Rep. 2017;7:41645. PMC5282570, F1

The endogenous MEP and carotenoid pathways are localized in the chloroplast. The natural MVA pathway and the engineered carotenoid biosynthetic pathway are localized in the cytosol. Solid and dashed arrows represent single or multiple enzymatic steps, respectively. The steps catalyzed by Pantoea ananatis crtE, crtB and crtI are indicated. GAP, glyceraldehyde-3-phosphate; IPP, isopentenyl diphosphate; DMAPP, dimethylallyl diphosphate; GGPP, geranylgeranyl diphosphate; crtE/GGPPS, GGPP synthase; crtB/PSY, phytoene synthase; crtI, phytoene desaturase.
